MNXR114039: 3-methyl-L-tyrosine:hydrogen-peroxide oxidoreductase (3-hydroxy-5-methyl-L-tyrosine-forming)

Reaction: 3-methyl-L-tyrosine (MNXM145740) + H2O2 (MNXM732620) = 5-hydroxy-3-methyl-L-tyrosine (MNXM146256) + H2O (WATER)
Mass and charge balanced.
Compounds:
- 3-methyl-L-tyrosine (MNXM145740; chebi:78239), C10H13NO3, charge 0, SMILES CC1=CC(C[C@H]([NH3+])C(=O)[O-])=CC=C1O
- H2O2 (MNXM732620; chebi:16240), H2O2, charge 0, SMILES [H]OO[H]
- 5-hydroxy-3-methyl-L-tyrosine (MNXM146256; chebi:78241), C10H13NO4, charge 0, SMILES CC1=CC(C[C@H]([NH3+])C(=O)[O-])=CC(O)=C1O
- H2O (WATER; mnx:WATER), H2O, charge 0, SMILES [H]O[H]
EC numbers: 1.11.2.5 (3-methyl-L-tyrosine peroxygenase)

The same reaction in each source database:
- KEGG R10721 (3-methyl-L-tyrosine:hydrogen-peroxide oxidoreductase (3-hydroxy-5-methyl-L-tyrosine-forming)): 3-Methyl-L-tyrosine + Hydrogen peroxide <=> 3-Hydroxy-5-methyl-L-tyrosine + H2O
- MetaCyc RXN-15302: 3-methyl-L-tyrosine + hydrogen peroxide => 3-hydroxy-5-methyl-L-tyrosine + H2O
- Rhea 41432: 3-methyl-L-tyrosine + H2O2 = 5-hydroxy-3-methyl-L-tyrosine + H2O
- ModelSEED rxn40455 (3-methyl-L-tyrosine:hydrogen-peroxide oxidoreductase (3-hydroxy-5-methyl-L-tyrosine-forming)): H2O2 + 3-Methyl-L-tyrosine = H2O + 3-Hydroxy-5-methyl-L-tyrosine
